MNXR179665: R_Bc18

Reaction: L-Arginine_biomass (MNXM527731) + a tRNAArg (MNXM90751) = L-Arginyl-tRNA (MNXM741231)
Not balanced or not checked.
Compounds:
- L-Arginine_biomass (MNXM527731; seedM:cpd29800)
- a tRNAArg (MNXM90751; metacycM:ARG-tRNAs), C28H34N11O21P3*, charge -3, SMILES [*]OP(=O)([O-])OC[C@H]1O[C@@H](N2C=CC(N)=NC2=O)[C@H](O)[C@@H]1OP(=O)([O-])OC[C@H]1O[C@@H](N2C=CC(N)=NC2=O)[C@H](O)[C@@H]1OP(=O)([O-])OC[C@H]1O[C@@H](N2C=NC3=C(N)N=CN=C32)[C@H](O)[C@@H]1O
- L-Arginyl-tRNA (MNXM741231; seedM:cpd12036)

The same reaction in each source database:
- ModelSEED rxn31125 (R_Bc18): L-Arginyl-tRNA = tRNA(Arg) + L-Arginine_biomass
